Curated chemical-gene interactions, Comparative Toxicogenomics Database
Organism: Mus musculus

Effects on cell and tissue processes:
- [lipopolysaccharide, Escherichia coli O111 B4 affects heterocycle metabolic process] which results in decreased abundance of the compound, in Colon (PMID 38729284)

Compound: miglitol (MeSH C045621)
